Ortholog: solute carrier family 27 (fatty acid transporter), member 1/4
KEGG ortholog K08745
Symbol: SLC27A1_4, FATP1_4
EC: 6.2.1.-

## Pathways
  PPAR signaling pathway (map03320)
  Peroxisome - yeast (map04149)
  Cornified envelope formation (map04382)
  Insulin resistance (map04931)
  Fat digestion and absorption (map04975)

## Diseases
  Ichthyosis prematurity syndrome (H00741)

## Functional classification
  KEGG Orthology (KO) > Brite Hierarchies > Protein families: metabolism > Lipid biosynthesis proteins
  KEGG Orthology (KO) > Brite Hierarchies > Protein families: signaling and cellular processes > Transporters
  Lipid biosynthesis proteins > Acyl-CoA ligase > Long/very long chain acyl-CoA ligase
  Transporters > Solute carrier family (SLC) > SLC27: Fatty acid transporter

## Genes in model organisms
  Homo sapiens (human): SLC27A4, SLC27A1
  Mus musculus (house mouse): Slc27a1, Slc27a4
  Drosophila melanogaster (fruit fly): Fatp3, Fatp2, Fatp1
  Caenorhabditis elegans (nematode): acs-22, acs-20
  Saccharomyces cerevisiae (budding yeast): FAT1
  Rattus norvegicus (rat): Slc27a4, Slc27a1
  Danio rerio (zebrafish): slc27a1a, slc27a4, slc27a1b

## Cross-references
  COG: COG0318
  GO: 0004467 0005324 0015245
  TC: 4.C.1.1.1 4.C.1.1.2 4.C.1.1.9 4.C.1.1.10 4.C.1.1.17

## References
  Gimeno RE. Fatty acid transport proteins. Curr Opin Lipidol 18:271-6 (2007) doi:10.1097/MOL.0b013e3281338558
  Coe NR et al. The fatty acid transport protein (FATP1) is a very long chain acyl-CoA synthetase. J Biol Chem 274:36300-4 (1999) doi:10.1074/jbc.274.51.36300
  Herrmann T et al. Mouse fatty acid transport protein 4 (FATP4): characterization of the gene and functional assessment as a very long chain acyl-CoA synthetase. Gene 270:31-40 (2001) doi:10.1016/s0378-1119(01)00489-9
  Obermeyer T et al. Topology of the yeast fatty acid transport protein Fat1p: mechanistic implications for functional domains on the cytosolic surface of the plasma  membrane. J Lipid Res 48:2354-64 (2007) doi:10.1194/jlr.M700300-JLR200
